Relations of Homo sapiens PRKCH in INOH, through Pathway Commons
The pairs below are inferred automatically from reactions and complexes. Any citations are for those, not for the pair itself. Where INOH names a whole class, such as kinases, every member is listed, tested or not.

PRKCH controls phosphorylation of AKT1 [PMID 15996891, 16303314]; AKT2 [PMID 15996891, 16303314]; AKT3 [PMID 15996891, 16303314].